WASH4P (Homo sapiens): relations recorded in Comparative Toxicogenomics Database

WASH4P is affected by 2,2',5,5'-tetrachlorobiphenyl [PMID 36804509].